MPD1 (SGD:S000005814)
Organism: Saccharomyces cerevisiae S288C
Type: Gene Ontology causal activity model

Annotated activities:
- MPD1 acts in protein folding [genetic interaction: PMID 11157982]
- MPD1 has protein binding; input EPS1 [physical interaction: PMID 16002399]
- MPD1 has protein binding; input CNE1 [physical interaction: PMID 16002399]
- MPD1 has protein disulfide isomerase activity [genetic interaction: PMID 11157982]
- MPD1 has protein-disulfide reductase (glutathione) activity [direct assay: PMID 16002399]
- MPD1 has protein-disulfide reductase activity [sequence similarity: PMID 11157982]
Other statements:
- MPD1 (located in endoplasmic reticulum) [high throughput direct assay: PMID 26928762]
- MPD1 (located in fungal-type vacuole) [high throughput direct assay: PMID 14562095]